Caption: Binding of thrombopoietin (TPO) to its receptor, MPL, has been shown to activate the PI3K/AKT pathway, thereby contributing to cell growth and survival. However, p85/PI3K does not directly bind the cytoplasmic tail of MPL, and the molecular mediator of this signal has remained a mystery. Using a novel approach, whereby almost every SRC Homology 2 and phosphotyrosine binding domain in the human genome are spotted onto a microarray and probed with fluorescently labeled (TAMRA) phospho-MPL peptides, Jung et al. Identified an interaction between MPL and Tensin2. They validated this interaction by co-immunoprecipitation and functional studies and showed that Tensin2 represents the missing link between TPO activation of MPL and subsequent activation of the PI3K/AKT signaling cascade.
Paper: Inhibition of epithelial-to-mesenchimal transition: A novel tumor suppressor function of p53?. Cristina E Pasi, et al. Cell Cycle. 2011 Aug 15;10(16):2616-2627. PMC3233493, F1
Pathway figure: Binding of thrombopoietin (TPO) to its receptor, MPL, has been shown to activate the PI3K/AKT pathway, thereby contributing to cell growth and survival
